MNXR108528: S-adenosyl-L-methionine:5-(N7-methyl 5-triphosphoguanosine)-(purine-ribonucleotide)-[mRNA] 2-O-methyltransferase

Reaction: S-adenosyl-L-homocysteine (MNXM1102167) + H(+) (MNXM1) + m7G(5')pppRm-mRNA (MNXM741053) = S-adenosyl-L-methionine (MNXM1363767) + m7G(5')pppR-mRNA (MNXM92449)
Mass and charge balanced.
Compounds:
- S-adenosyl-L-homocysteine (MNXM1102167; chebi:57856), C14H20N6O5S, charge 0, SMILES NC1=NC=NC2=C1N=CN2[C@@H]1O[C@H](CSCC[C@H]([NH3+])C(=O)[O-])[C@@H](O)[C@H]1O
- H(+) (MNXM1; mnx:PROTON), H, charge 1, SMILES [H+]
- m7G(5')pppRm-mRNA (MNXM741053; keggC:C04802), C27H44N5O29P5*3, charge 1, SMILES [*][C@@H]1O[C@H](COP(=O)(O)O[C@H]2[C@@H](O)[C@H]([*])O[C@@H]2COP(=O)(O)O[C@H]2[C@@H](OC)[C@H]([*])O[C@@H]2COP(=O)(O)OP(=O)(O)OP(=O)(O)OC[C@H]2O[C@@H](N3C=[N+](C)C4=C3N=C(N)NC4=O)[C@H](O)[C@@H]2O)[C@@H](O)[C@H]1O
- S-adenosyl-L-methionine (MNXM1363767; chebi:59789), C15H23N6O5S, charge 1, SMILES C[S+](CC[C@H]([NH3+])C(=O)[O-])C[C@H]1O[C@@H](N2C=NC3=C2N=CN=C3N)[C@H](O)[C@@H]1O
- m7G(5')pppR-mRNA (MNXM92449; keggC:C02339), C26H42N5O29P5*3, charge 1, SMILES [*][C@@H]1O[C@H](COP(=O)(O)O[C@H]2[C@@H](O)[C@H]([*])O[C@@H]2COP(=O)(O)O[C@H]2[C@@H](O)[C@H]([*])O[C@@H]2COP(=O)(O)OP(=O)(O)OP(=O)(O)OC[C@H]2O[C@@H](N3C=[N+](C)C4=C3N=C(N)NC4=O)[C@H](O)[C@@H]2O)[C@@H](O)[C@H]1O
EC numbers: 2.1.1.57 (methyltransferase cap1)

The same reaction in each source database:
- KEGG R03922 (S-adenosyl-L-methionine:5-(N7-methyl 5-triphosphoguanosine)-(purine-ribonucleotide)-[mRNA] 2-O-methyltransferase): S-Adenosyl-L-methionine + m7G(5')pppR-mRNA <=> S-Adenosyl-L-homocysteine + m7G(5')pppRm-mRNA
